# CREB3L1 (cAMP responsive element binding protein 3 like 1)

Organism: Homo sapiens
Source: OmniPath curated transcription factor targets

Targets, with the resources that list them (4):
- POU1F1 (POU class 1 homeobox 1): KEGG-MEDICUS
- SLC1A4 (solute carrier family 1 member 4): CollecTRI, DoRothEA, GEREDB, JASPAR, TRRUST; PMID 17617614
- EGR1 (early growth response 1): KEGG-MEDICUS
- CYP11B2 (cytochrome P450 family 11 subfamily B member 2): KEGG-MEDICUS
